BAG1: innate immunity interactions
Curated in InnateDB. Organism: Homo sapiens.

- BAG1 interacts with HSPA4 (physical association). coimmunoprecipitation, fibroblast, lung, PMID 19931284; affinity chromatography technology, PMID 10671488; affinity chromatography technology, PMID 12874020; affinity chromatography technology, PMID 20156966; affinity chromatography technology, PMID 19229298; affinity chromatography technology, PMID 15603737; affinity chromatography technology, PMID 11231577
- BAG1 interacts with PTGS2 (physical association; PTGS2 dna). chromatin immunoprecipitation assay, epithelial cell, colorectal cancer cell line, PMID 21963853
- BAG1 interacts with RELA (physical association). anti bait coimmunoprecipitation, epithelial cell, colorectal cancer cell line, PMID 21963853
- BAG1 interacts with TRIM27 (physical association). two hybrid, PMID 25416956
- Complex of 3 interactors (physical association; EGFR dna). chromatin immunoprecipitation assay, epithelial cell, colorectal cancer cell line, PMID 21963853
- Complex of 3 interactors (physical association; PTGS2 dna). chromatin immunoprecipitation assay, epithelial cell, colorectal cancer cell line, PMID 21963853
- EGFR interacts with BAG1 (physical association; EGFR dna). chromatin immunoprecipitation assay, epithelial cell, colorectal cancer cell line, PMID 21963853
- HSPA8 interacts with BAG1 (physical association). affinity chromatography technology, PMID 9873016; affinity chromatography technology, PMID 9305631; affinity chromatography technology, PMID 10671488; affinity chromatography technology, PMID 14978028; affinity chromatography technology, PMID 12874020; two hybrid, PMID 25416956
- MYC interacts with BAG1 (physical association). chromatin immunoprecipitation assay, epithelial cell, large cell lung cancer cell line, PMID 21986497
- NFKB1 interacts with BAG1 (physical association). anti bait coimmunoprecipitation, epithelial cell, colorectal cancer cell line, PMID 21963853
- PSMD2 interacts with BAG1 (physical association). luminescence based mammalian interactome mapping, PMID 25036637; two hybrid, PMID 25416956
- TRIM23 interacts with BAG1 (physical association). two hybrid, PMID 25416956